ENO1 (enolase 1, (alpha))
Signalling relations curated in SPIKE. Organism: Homo sapiens.

- Upstream: MYC activates (+) ENO1 by transcription regulation. MYC putative target genes [Zeller 2006, PMID 17093053]
- Upstream: CASP1 inhibits (-) ENO1 by proteolytic processing [Shao 2007, PMID 17959595]
- Upstream: HIF-1 activates (+) ENO1 by transcription regulation [Hirota 2002, PMID 14517667]
- Upstream: ABL1 regulates (effect not stated) ENO1 by phosphorylation [Colicelli 2010, PMID 20841568] [ 0, PMID 6330085]
- Upstream: HIF1A/ARNT regulates (effect not stated) ENO1 by transcription regulation [Semenza 1996, PMID 8955077]
- Downstream: ENO1 activates (+) Glycolysis by indirect [Boiteux 1981, PMID 6115423]
- Interacts with: YWHAZ [PMID 15161933]; PLG (IP) [PMID 16713569]; PIP4P1 (IP) [PMID 16713569]; MAP3K7 (Y2H) [PMID 14743216, 17145710]; TRAPPC2 (IP) [PMID 16713569]; ACTB (Y2H) [PMID 17145710]; STARD13 (IP) [PMID 16713569]; AGTPBP1 (IP) [PMID 16713569]; RIPK2 (Y2H) [PMID 14743216, 17145710]; H2AX (IP) [PMID 20000738]; GRB2 (Y2H) [PMID 18624398]; PXN (IP) [PMID 16713569]